Tropinone (cpd00580) in ModelSEED biochemistry

formula C8H14NO, charge 1, mass 139.0; SMILES C[NH+]1[C@@H]2CC[C@H]1CC(=O)C2; InChIKey QQXLDOJGLXJCSE-KNVOCYPGSA-O

Synonyms: (8-syn)-8-methyl-3-oxo-8-azoniabicyclo[3.2.1]octane; 3-Tropanone; tropiniumone cation; tropiniumone(1+); tropinone cation

KEGG C00783; MetaCyc TROPINONE; ChEBI 57851

Formed in:
- NADP + Tropine <=> NADPH + H+ + Tropinone (rxn02033, EC 1.1.1.206)
- Hygrine <=> 2 H+ + Tropinone (rxn04564)
- 1-Methylpyrrolinium <=> Tropinone (rxn12078)
- UNKNOWN <=> Tropinone (rxn24722)
- O2 + Reduced flavin + 4-(1-methyl-2-pyrrolidinyl)-3-oxobutanoate <=> 2 H2O + CO2 + Tropinone + Flavin (rxn58879)
- H+ + 4-(1-methyl-2-delta1-pyrrolidinyl)-3-oxobutanoate <=> CO2 + Tropinone (rxn60125)
Consumed in:
- NADPH + H+ + Tropinone <=> NADP + Pseudotropine (rxn04565, EC 1.1.1.236)